Organism: Buchnera aphidicola subsp. Baizongia pistaciae (strain Bp)

Sub-pathway: GMP from guanine
Step 1 of 1: Xanthine-guanine phosphoribosyltransferase, gene gpt (bbp_232), UniProt Q89AN2, EC 2.4.2.-, 2.4.2.22
  guanine + 5-phospho-alpha-D-ribose 1-diphosphate => GMP + diphosphate [RHEA:25424]
  xanthine + 5-phospho-alpha-D-ribose 1-diphosphate => XMP + diphosphate [RHEA:10800]
  hypoxanthine + 5-phospho-alpha-D-ribose 1-diphosphate => IMP + diphosphate [RHEA:17973]
  Cofactors: Mg(2+)
  Location: Cell membrane; Peripheral membrane protein
  Function: Purine salvage pathway enzyme that catalyzes the transfer of the ribosyl-5-phosphate group from 5-phospho-alpha-D-ribose 1-diphosphate (PRPP) to the N9 position of the 6-oxopurines guanine and xanthine to form the corresponding ribonucleotides GMP (guanosine 5'-monophosphate) and XMP (xanthosine 5'-monophosphate), with the release of PPi. To a lesser extent, also acts on hypoxanthine.
  Evidence for the pathway: by sequence model

Pathway: GMP biosynthesis via salvage pathway (purine metabolism) in Buchnera aphidicola subsp. Baizongia pistaciae (strain Bp).
